Reaction class: C8y-C8y:C1y+*-*+C6a:C8x+C8x-C8x+C8x
KEGG reaction class RC02875 (atom-type changes at the reaction centre, the different atoms and the matched atoms)

## Substrate-product pairs
* Nicotinate / Nicotine

## Reactions
* Nicotine + CO2 + H+ <=> 1-Methylpyrrolinium + Nicotinate (R02861)

## Pathways
* Nicotinate and nicotinamide metabolism (rn00760)
* Tropane, piperidine and pyridine alkaloid biosynthesis (rn00960)
* Metabolic pathways (rn01100)
* Microbial metabolism in diverse environments (rn01120)
